EC 1.15.1.1: superoxide dismutase (BRENDA) (part 6 of 36)
Reaction: 2 superoxide + 2 H+ = O2 + H2O2

Substrates and products (continued):
- O2- + H+ -> O2 + H2O2; Bos taurus, Streptococcus mutans, Pisum sativum, Porphyromonas gingivalis, Homo sapiens, Homo sapiens Mn-SOD, Photobacterium leiognathi, Photobacterium leiognathi CuZn-SOD, Photobacterium leiognathi ATCC 25521, Saccharomyces cerevisiae, Saccharomyces cerevisiae CuZn-SOD, Thermus thermophilus, Pseudomonas putida, Thermus thermophilus Mn-SOD, Pseudomonas putida Fe-SOD, Homo sapiens CuZn-SOD, Rattus norvegicus, Klebsiella aerogenes, Klebsiella aerogenes IFO 3317, Arachis hypogaea, Virgibacillus halodenitrificans, Virgibacillus halodenitrificans Mn-SOD, Cyprinus carpio, Ascaris suum, Methanothermobacter thermautotrophicus, Pinus sylvestris, Dirofilaria immitis, Dirofilaria immitis CuZn-SOD, Bacillus subtilis, Triticum aestivum, Citrullus lanatus subsp. vulgaris, Pisum sativum Mn-SOD, Drosophila melanogaster, Drosophila melanogaster CuZn-SOD, Nuphar lutea, Nuphar lutea Fe-SOD, Acholeplasma laidlawii, Acholeplasma laidlawii Mn-SOD, Solanum lycopersicum, Rattus norvegicus Mn-SOD, Flavobacterium sp., Planomicrobium okeanokoites, Empedobacter brevis, Myroides odoratus, Microbacterium maritypicum, Curtobacterium oceanosedimentum, Terrimonas ferruginea, Halomonas halmophila, Empedobacter brevis CCM 2867, Planomicrobium okeanokoites NCMB 561, Myroides odoratus CCM 2873, Microbacterium maritypicum NCMB 559, Halomonas halmophila CCM 2833, Bos taurus CuZn-SOD, Rattus norvegicus CuZn-SOD, Spinacia oleracea, Escherichia coli, Escherichia coli B / ATCC 11303, Escherichia coli Fe-SOD, Lens culinaris, Lens culinaris CuZn-SOD, Gluconobacter cerinus, Niallia circulans, Niallia circulans Mn-SOD, Halobacterium salinarum, Halobacterium salinarum NRL, Xenopus laevis, Paracoccus denitrificans, Paracoccus denitrificans CuZn-SOD, Paracoccus denitrificans Mn-SOD, Spinacia oleracea Mn-SOD, Azotobacter chroococcum, Azotobacter chroococcum Mn-SOD, Brassica rapa subsp. oleifera, Brassica rapa subsp. oleifera Fe-SOD, Zea mays, Zea mays SOD-I, Zea mays SOD-III, Neurospora crassa, Neurospora crassa CuZn-SOD, Neurospora crassa Mn-SOD, Saccharomyces cerevisiae Mn-SOD, Thermus aquaticus, Thermus aquaticus Mn-SOD, Porphyridium purpureum, Porphyridium purpureum Mn-SOD, Solanum lycopersicum Fe-SOD, Nocardia asteroides, Nocardia asteroides GUH-2, Trypanosoma brucei, Crithidia fasciculata, Trypanosoma cruzi, Leishmania tropica, Crithidia fasciculata Fe-SOD, Bacteroides fragilis, Ginkgo biloba, Leptolyngbya boryana, Leptolyngbya boryana Fe-SOD, Thermus thermophilus HB8 / ATCC 27634 / DSM 579, Cereibacter sphaeroides, Arthrospira platensis, Arthrospira platensis Fe-SOD, Cereibacter sphaeroides Mn-SOD, Methanobacterium bryantii, Methanobacterium bryantii Fe-SOD, Chersonesometrus fulvipes, Chersonesometrus fulvipes Mn-SOD, Marchantia paleacea, Marchantia paleacea CuZn-SOD, Candida albicans, Aspergillus fumigatus, Aspergillus fumigatus Af293, Photobacterium damselae subsp. piscicida, Photobacterium damselae subsp. piscicida Fe-SOD, Gallus gallus, Gallus gallus CuZn-SOD, Pseudomonas carboxydohydrogena, Pseudomonas carboxydohydrogena Mn-SOD, Anas platyrhynchos domestica, Anas platyrhynchos domestica CuZn-SOD, Canis lupus familiaris, Canis lupus familiaris CuZn-SOD, Aspergillus nidulans, Aspergillus niger, Aspergillus flavus, Aspergillus terreus, Aspergillus niger CuZn-SOD, Aspergillus nidulans CuZn-SOD, Aspergillus flavus CuZn-SOD, Aspergillus terreus CuZn-SOD, Cinnamomum camphora, Cinnamomum camphora Fe-SOD, Saccharolobus solfataricus, Saccharolobus solfataricus Gtheta, Megalodesulfovibrio gigas, Megalodesulfovibrio gigas Fe-SOD, Sinorhizobium meliloti, Sinorhizobium meliloti Rm5000, Citrus limon, Citrus limon CuZn-SOD, Nicotiana sp., Deinococcus radiophilus, Thermomyces lanuginosus, Thermomyces lanuginosus P134, Chloroflexus aurantiacus, Nostoc sp., Radix lethospermi, Danio rerio, Metarhizium anisopliae, Methanobrevibacter arboriphilus, Methanobrevibacter arboriphilus AZ, Caulobacter vibrioides, Pseudoalteromonas haloplanktis, Bombyx mori, Haliotis discus, Mizuhopecten yessoensis, Trichinella pseudospiralis, Tatumella ptyseos [Keele 1971, Vance 1972, Sawada 1972, Amano 1990a, Wagner 1989, Redford 1990, Frigerio 1989, Beyer 1991, Bannister 1984, Flohe 1984, Geller 1984, Kim 1991, Sulochana 1990, Denariaz 1990, Vig 1989, Sanchez-Moreno 1989a, Takao 1991, Wingsle 1991, Callahan 1991, Munkres 1990, Bueno 1992, Amano 1990b, Sevilla 1982, Lee 1981a, Salin 1982]
- O2- + H+ -> O2 + H2O2; further papers [Reinards 1984, Kwiatowski 1986, Ishikawa 1987, Sanchez-Moreno 1989b, Matsuda 1990, Parge 1986, Rigo 1975, Rigo 1977, Morpurgo 1976, Fee 1973, Jabusch 1980, Briggs 1978, Marklund 1984, Asayama 1985, Hoshino 1985, Salin 1978, Goscin 1972, Sevilla 1980, Asada 1973, Slykhouse 1976, Federico 1985, Tsukuda 1987, Lee 1988, Salin 1988, Capo 1990]
- O2- + H+ -> O2 + H2O2; further papers [Vignais 1982, Terech 1981, Hayakawa 1985, Buchanan 1980, Salin 1980, Rotilio 1972, Baum 1983, Baum 1981, Misra 1972, Henry 1980, Ravindranath 1975, Weser 1972, Sato 1977, Misra 1977, Kwiatowski 1985, Beaman 1983, Le Trant 1983, Lee 1981b, Gregory 1985, Duke 1985, Misra 1975, Sato 1978, Calabrese 1972, Lumsden 1976, Yamakura 1976]
- O2- + H+ -> O2 + H2O2; further papers [Kirby 1981, Ramanaiah 1992, Tanaka 1996, Lamarre 2001, Holdom 2000, Barnes 1999, Fujii 1995, Ozturk-Urek 2001, An 1997, Kang 1997, Liu 2002, He 2002, Ikeda 1995, Holdom 1996, Chen 2002, Palma 1998, Cannio 2000, Banci 1995, Dos Santos 2000, Santos 1999, Lin 2002, Borders 1998, Carter 2000, Yun 2004, Li 2005a]
- O2- + H+ -> O2 + H2O2; further papers [Lancaster 2004, Regelsberger 2004, Haddad 2005, Ken 2003b, Tolfo Bittencourt 2004, Brioukhanov 2006, De Domenico 2006, Castellano 2006, Yamamoto 2005, Ekanayake 2006, Chockalingam 2006, Ikebuchi 2006, Ren 2006, Wu 2006, Ken 2005b]
- O2- + H+ -> O2 + H2O2 (product: Fe-SODs are inhibited by H2O2, but Mn-SODs are not); Synechococcus elongatus PCC 7942 = FACHB-805, Paracoccus denitrificans, Mus musculus, Escherichia coli, Homo sapiens, Rattus norvegicus, Saccharomyces cerevisiae, Geobacillus stearothermophilus, Zea mays, Photobacterium leiognathi, Halobacterium salinarum, Thermoplasma acidophilum, Mycolicibacterium phlei, Propionibacterium freudenreichii subsp. shermanii, Bacteroides fragilis, Nocardia asteroides, Caulobacter vibrioides, Methanobacterium bryantii, Streptococcus mutans, Bacteroides thetaiotaomicron, Leptolyngbya boryana, Ginkgo biloba, Gordonia bronchialis, Photobacterium leiognathi CuZn-SOD, Caulobacter vibrioides CuZn-SOD, Escherichia coli Mn-SOD, Escherichia coli Fe-SOD, Paracoccus denitrificans CuZn-SOD, Geobacillus stearothermophilus Mn-SOD, Thermoplasma acidophilum Fe-SOD [Beyer 1991]
- O2- + H+ -> O2 + H2O2 (product: Mn-SOD is unaffected by H2O2); Geobacillus stearothermophilus, Geobacillus stearothermophilus Mn-SOD [McAdam 1977a, McAdam 1977b]
- O2- + H+ <=> O2 + H2O2; Brassica oleracea, Brassica oleracea CuZn-SOD, Homo sapiens, Homo sapiens CuZn-SOD [Walker 1991, Kim 1998]
- O2.- + 4-[3-(4-iodophenyl)-2-(4-nitrophenyl)-2H-5-tetrazolio]-1,3-benzene disulfonate -> ? (i.e. WST-1, activity assay detection method); Hyphantria cunea [Yamamoto 2007]

References:
[Keele 1971] Keele, B.B.; McCord, J.M.; Fridovich, I. Further characterization of bovine superoxide dismutase and its isolation from bovine heart (1971), J. Biol. Chem., 246, 2875-2880.
[Vance 1972] Vance, P.G.; Keele, B.B.; Rajagopalan, K.V. Superoxide dismutase from Streptococcus mutans. Isolation and characterization of two forms of the enzyme (1972), J. Biol. Chem., 247, 4782-4786.
[Sawada 1972] Sawada, Y.; Ohyama, T.; Yamazaki, I. Preparation and physicochemical properties of green pea superoxide dismutase (1972), Biochim. Biophys. Acta, 268, 305-312.
[Amano 1990a] Amano, A.; Shizukuishi, S.; Tsunemitsu, A.; Maekawa, K.; Tsunasawa, S. The primary structure of superoxide dismutase purified from anaerobically maintained Bacteroides gingivalis (1990), FEBS Lett., 272, 217-220.
[Wagner 1989] Wagner, U.G.; Werber, M.M.; Beck, Y.; Hartman, J.R.; Frolow, F.; Sussman, J.L. Characterization of crystals of genetically engineered human manganese superoxide dismutase (1989), J. Mol. Biol., 206, 787-788.
[Redford 1990] Redford, S.M.; McRee, D.E.; Getzoff, E.D.; Steinman, H.M.; Tainer, J.A. Crystallographic characterization of a Cu,Zn superoxide dismutase from Photobacterium leiognathi (1990), J. Mol. Biol., 212, 449-451.
[Frigerio 1989] Frigerio, F.; Falconi, M.; Gatti, G.; Bolognesi, M.; Desideri, A.; Marmocchi, F.; Rotilio, G. Crystallographic characterization and three-dimensional model of yeast Cu,Zn superoxide dismutase (1989), Biochem. Biophys. Res. Commun., 160, 677-681.
[Beyer 1991] Beyer, W.; Imlay, J.; Fridovich, I. SODs: varieties and distributions. X-ray crystallography of Mn-SODs and Fe-SODs (1991), Prog. Nucleic Acid Res. Mol. Biol., 40, 221-253.
[Bannister 1984] Bannister, J.V.; Bannister, W.H. Isolation and characterization of superoxide dismutase (1984), Methods Enzymol., 105, 88-93.
[Flohe 1984] Flohe, L.; Ítting, F. Superoxide dismutase assays (1984), Methods Enzymol., 105, 93-104.
[Geller 1984] Geller, B.L.; Winge, D.R. Subcellular distribution of superoxide dismutases in rat liver (1984), Methods Enzymol., 105, 105-121.
[Kim 1991] Kim, S.W.; Lee, S.O.; Lee, T.H. Purification and characterization of superoxide dismutase from Aerobacter aerogenes (1991), Agric. Biol. Chem., 55, 101-108.
[Sulochana 1990] Sulochana, K.N.; Venkaiah, B. Purification of isozymes of superoxide dismutase from groundnut (Arachis hypogea) seedlings (1990), Biochem. Int., 22, 133-140.
[Denariaz 1990] Denariaz, G.; Payne, W.J.; LeGall, J. Characterization of the superoxide dismutase of the denitrifying bacterium, Bacillus halodenitrificans (1990), Biol. Met., 3, 14-18.
[Walker 1991] Walker, J.L.; McLellan, K.M.; Robinson, D.S. Isolation and purification of superoxide dismutase purified from brussels sprouts (Brassica oleracea L. var. bullata sub var. gemmifera) (1991), Food Chem., 41, 1-9.
[Vig 1989] Vig, E.; Gabrielak, T.; Leyko, W.; Nemcsok, J.; Matkovics, B. Purification and characterization of Cu,Zn-superoxide dismutase from common carp liver (1989), Comp. Biochem. Physiol. B, 94, 395-397.
[Sanchez-Moreno 1989a] Sanchez-Moreno, M.; Garcia-Ruiz, M.A.; Sanchez-Navas, A.; Monteoliva, M. Physico-chemical characteristics of superoxide dismutase in Ascaris suum (1989), Comp. Biochem. Physiol. B, 92, 737-740.
[Takao 1991] Takao, M.; Yasui, A.; Oikawa, A. Unique characteristics of superoxide dismutase of a strictly anaerobic archaebacterium Methanobacterium thermoautotrophicum (1991), J. Biol. Chem., 266, 14151-14154.
[Wingsle 1991] Wingsle, G.; Gardeström, P.; Hällgren, J.E.; Karpinski, S. Isolation, purification, and subcellular localization of isozymes of superoxide dismutase from scots pine (Pinus sylvestris L.) needles (1991), Plant Physiol., 95, 21-28.
[Callahan 1991] Callahan, H.L.; Crouch, R.K.; James, E.R. Dirofilaria immitis superoxide dismutase: purification and characterization (1991), Mol. Biochem. Parasitol., 49, 245-252.
[Munkres 1990] Munkres, K.D. Purification of exocellular superoxide dismutases (1990), Methods Enzymol., 186, 249-260.
[Bueno 1992] Bueno, P.; del Rio, L.A. Purification and properties of glyoxysomal cuprozinc superoxide dismutase from watermelon cotyledons (Citrullus vulgaris Schrad) (1992), Plant Physiol., 98, 331-336.
[Amano 1990b] Amano, A.; Shizukuishi, S.; Tamagawa, H.; Iwakura, K.; Tsunasawa, S.; Tsunemitsu, A. Characterization of superoxide dismutases purified from either anaerobically maintained or aerated Bacteroides gingivalis (1990), J. Bacteriol., 172, 1457-1463.
[Sevilla 1982] Sevilla, F.; Lopez-Gorge, J.; del Rio, L.A. Characterization of a manganese superoxide dismutase from the higher plant Pisum sativum (1982), Plant Physiol., 70, 1321-1326.
[Lee 1981a] Lee, Y.M.; Misra, H.P.; Ayala, F.J. Superoxide dismutase in Drosophila melanogaster: biochemical and structural characterization of allozyme variants (1981), Proc. Natl. Acad. Sci. USA, 78, 7052-7055.
[Salin 1982] Salin, M.L.; Bridges, S.M. Isolation and characterization of an iron-containing superoxide dismutase from water lily, Nuphar luteum (1982), Plant Physiol., 69, 161-165.
[Reinards 1984] Reinards, R.; Altdorf, R.; Ohlenbusch, H.D. Purification and properties of a manganese-containing superoxide dismutase from Acholeplasma laidlawii (1984), Hoppe-Seyler's Z. Physiol. Chem., 365, 577-585.
[Kwiatowski 1986] Kwiatowski, J.; Kaniuga, Z. Isolation and characterization of cytosolic and chloroplast isoenzymes of Cu,Zn-superoxide dismutase from tomato leaves and their relationship to other Cu,Zn-superoxide dismutases (1986), Biochim. Biophys. Acta, 874, 99-115.
[Ishikawa 1987] Ishikawa, T.; Hunaiti, A.R.; Piechot, G.; Wolf, B. Isolation and characterization of basic superoxide dismutase consisting of Mr-25,000 subunits in rat liver (1987), Eur. J. Biochem., 170, 317-323.
[Sanchez-Moreno 1989b] Sanchez-Moreno, M.; Monteoliva-Sanchez, M.; Ramoz-Cormenzana, A.; Monteoliva, M. Superoxide dismutase in strains of the genus Flavobacterium: isolation and characterization (1989), Arch. Microbiol., 152, 407-410.
[Matsuda 1990] Matsuda, Y.; Hagashiyama, S.; Kijima, Y.; Suzuki, K.; Kawano, K.; Akiyama, M.; Kawata, S.; Tarui, S.; Deutsch, H.F.; Taniguchi, N. Human liver manganese superoxide dismutase. Purification and crystallization, subunit association and sulfhydryl reactivity (1990), Eur. J. Biochem., 194, 713-720.
[Parge 1986] Parge, H.E.; Getzoff, E.D.; Scandella, C.S.; Hallewell, R.A.; Tainer, J.A. Crystallographic characterization of recombinant human CuZn superoxide dismutase (1986), J. Biol. Chem., 261, 16215-16218.
[Rigo 1975] Rigo, A.; Viglino, P.; Rotilio, G. Kinetic study of o2-dismutation by bovine superoxide dismutase. Evidence for saturation of the catalytic sites by O-2 (1975), Biochem. Biophys. Res. Commun., 63, 1013-1018.
[Rigo 1977] Rigo, A.; Terenzi, M.; Viglino, P.; Calabrese, L.; Cocco, D.; Rotilio, G. The binding of copper ions to copper-free bovine superoxide dismutase. Properties of the protein recombined with increasing amounts of copper ions (1977), Biochem. J., 161, 31-35.
[Morpurgo 1976] Morpurgo, L.; Mavelli, I.; Calabrese, L.; Agro, A.F.; Rotilio, G. A ferrocyanide charge-transfer complex of bovine superoxide dismutase. Relevance of the zinc imidazolate bond to the redox properties of the enzyme (1976), Biochem. Biophys. Res. Commun., 70, 607-614.
[Fee 1973] Fee, J.A.; DeCorleto, P.E. Observations on the oxidation-reduction properties of bovine erythrocyte superoxide dismutase (1973), Biochemistry, 12, 4893-4899.
[McAdam 1977a] McAdam, M.E.; Fox, R.A.; Lavelle, F.; Fielden, E.M. A pulse-radiolysis study of the manganese-containing superoxide dismutase from Bacillus stearothermophilus. A kinetic model for the enzyme action (1977), Biochem. J., 165, 71-79.
[McAdam 1977b] McAdam, M.E.; Lavelle, F.; Fox, R.A.; Fielden, E.M. A pulse-radiolysis study of the manganese-containing superoxide dismutase from Bacillus stearothermophilus (1977), Biochem. J., 165, 81-87.
[Jabusch 1980] Jabusch, J.R.; Farb, D.I.; Kerschensteiner, D.A.; Deutsch, H.F. Some sulfhydryl properties and primary structure of human erythrocyte superoxide dismutase (1980), Biochemistry, 19, 2310-2316.
[Briggs 1978] Briggs, R.G.; Fee, J.A. Further characterization of human erythrocyte superoxide dismutase (1978), Biochim. Biophys. Acta, 537, 86-99.
[Marklund 1984] Marklund, S.L. Properties of extracellular superoxide dismutase from human lung (1984), Biochem. J., 220, 269-272.
[Asayama 1985] Asayama, K.; Burr, I.M. Rat superoxide dismutases. Purification, labeling, immunoassay, and tissue concentration (1985), J. Biol. Chem., 260, 2212-2217.
[Hoshino 1985] Hoshino, T.; Ohta, Y.; Ishiguro, I. The effect of sulfhydryl compounds on the catalytic activity of Cu, Zn-superoxide dismutase purified from rat liver (1985), Experientia, 41, 1416-1419.
[Salin 1978] Salin, M.L.; Day, E.D.; Crapo, J.D. Isolation and characterization of a manganese-containing superoxide dismutase from rat liver (1978), Arch. Biochem. Biophys., 187, 223-228.
[Goscin 1972] Goscin, S.A.; Fridovich, I. The purification and properties of superoxide dismutase from Saccharomyces cerevisiae (1972), Biochim. Biophys. Acta, 289, 276-283.
[Sevilla 1980] Sevilla, F.; Lopez-Gorge, J.; Gomez, M.; del Rio, L.A. Manganese superoxide dismutase from a higher plant. Purification of a new Mn-containing enzyme (1980), Planta, 150, 153-157.
[Asada 1973] Asada, K.; Urano, M.; Takahashi, M. Subcellular location of superoxide dismutase in spinach leaves and preparation and properties of crystalline spinach superoxide dismutase (1973), Eur. J. Biochem., 36, 257-266.
[Slykhouse 1976] Slykhouse, T.O.; Fee, J.A. Physical and chemical studies on bacterial superoxide dismutases. Purification and some anion binding properties of the iron-containing protein of Escherichia coli B (1976), J. Biol. Chem., 251, 5472-5477.
[Federico 1985] Federico, R.; Medda, R.; Floris, G. Superoxide dismutase from Lens esculenta (1985), Plant Physiol., 78, 357-358.
[Tsukuda 1987] Tsukuda, K.; Kido, T.; Ueda, S.; Terakawa, M.; Shimasue, Y.; Soda, K. Isolation and characterization of manganese-containing superoxide dismutase from Gluconobacter cerinus (1987), Agric. Biol. Chem., 51, 3323-3329.
[Lee 1988] Lee, T.H.; Lee, S.O. Purification and properties of superoxide dismutase from Bacillus circulans (1988), Agric. Biol. Chem., 52, 1361-1367.
[Salin 1988] Salin, M.L.; Oesterhelt, D. Purification of a manganese-containing superoxide dismutase from Halobacterium halobium (1988), Arch. Biochem. Biophys., 260, 806-810.
[Capo 1990] Capo, C.R.; Polticelli, F.; Calabrese, L.; Schinina, M.E.; Carri, M.T.; Rotilio, G. The Cu,Zn superoxide dismutase isoenzymes of Xenopus laevis: purification, identification of a heterodimer and differential heat sensitivity (1990), Biochem. Biophys. Res. Commun., 173, 1186-1193.
[Vignais 1982] Vignais, P.M.; Terech, A.; Meyer, C.M.; Henry, M.F. Isolation and characterization of a protein with cyanide-sensitive superoxide dismutase activity from the prokaryote, Paracoccus denitrificans (1982), Biochim. Biophys. Acta, 701, 305-317.
[Terech 1981] Terech, A.; Vignais, P.M. A manganese-containing superoxide dismutase from Paracoccus denitrificans (1981), Biochim. Biophys. Acta, 657, 411-424.
[Hayakawa 1985] Hayakawa, T.; Kanematsu, S.; Asada, K. Purification and characterization of thylakoid-bound Mn-superoxide dismutase in spinach chloroplasts (1985), Planta, 166, 111-116.
[Buchanan 1980] Buchanan, A.G.; Lees, H. Superoxide dismutase from nitrogen-fixing Azotobacter chroococcum: purification, characterization, and intracellular location (1980), Can. J. Microbiol., 26, 441-447.
[Salin 1980] Salin, M.L.; Bridges, S.M. Isolation and characterization of an iron-containing superoxide dismutase from a eucaryote, Brassica campestris (1980), Arch. Biochem. Biophys., 201, 369-374.
[Rotilio 1972] Rotilio, G.; Calabrese, L.; Bossa, F.; Barra, D.; Agro, A.F.; Mondovi, B. Properties of the apoprotein and role of copper and zinc in protein conformation and enzyme activity of bovine superoxide dismutase (1972), Biochemistry, 11, 2182-2187.
[Baum 1983] Baum, J.A.; Chandlee, J.M.; Scandalios, J.G. Purification and partial characterization of a genetically-defined superoxide dismutase (SOD-1) associated with maize chloroplasts (1983), Plant Physiol., 73, 31-35.
[Baum 1981] Baum, J.A.; Scandalios, J.G. Isolation and characterization of the cytosolic and mitochondrial superoxide dismutases of maize (1981), Arch. Biochem. Biophys., 206, 249-264.
[Misra 1972] Misra, H.P.; Fridovich, I. The purification and properties of superoxide dismutase from Neurospora crassa (1972), J. Biol. Chem., 247, 3410-3414.
[Henry 1980] Henry, L.E.A.; Cammack, R.; Schwitzguebel, J.P.; Palmer, J.M.; Hall, D.O. Intracellular localization, isolation and characterization of two distinct varieties of superoxide dismutase from Neurospora crassa (1980), Biochem. J., 187, 321-328.
[Ravindranath 1975] Ravindranath, S.D.; Fridovich, I. Isolation and characterization of a manganese-containing superoxide dismutase from yeast (1975), J. Biol. Chem., 250, 6107-6112.
[Weser 1972] Weser, U.; Prinz, R.; Schallies, A.; Fretzdorff, A.; Krauss, P.; Voelter, W.; Voetsch, W. Microbial and hepatic cuprein (superoxide dismutase). Isolation and characterisation of cuprein (superoxide dismutase) from Saccharomyces cerevisiae and bovine liver (1972), Hoppe-Seyler's Z. Physiol. Chem., 353, 1821-1831.
[Sato 1977] Sato, S.; Harris, J.I. Superoxide dismutase from Thermus aquaticus. Isolation and characterisation of manganese and apo enzymes (1977), Eur. J. Biochem., 73, 373-381.
[Misra 1977] Misra, H.P.; Fridovich, I. Purification and properties of superoxide dismutase from a red alga, Porphyridium cruentum (1977), J. Biol. Chem., 252, 6421-6423.
[Kwiatowski 1985] Kwiatowski, J.; Safianowska, A.; Kaniuga, Z. Isolation and characterization of an iron-containing superoxide dismutase from tomato leaves, Lycopersicon esculentum (1985), Eur. J. Biochem., 146, 459-466.
[Beaman 1983] Beaman, B.L.; Scates, S.M.; Moring, S.E.; Deem, R.; Misra, H.P. Purification and properties of a unique superoxide dismutase from Nocardia asteroides (1983), J. Biol. Chem., 258, 91-96.
[Le Trant 1983] Le Trant, N.; Meshnick, S.R.; Kitchener, K.; Eaton, J.W.; Cerami, A. Iron-containing superoxide dismutase from Crithidia fasciculata. Purification, characterization, and similarity to Leishmanial and trypanosomal enzymes (1983), J. Biol. Chem., 258, 125-130.
[Lee 1981b] Lee, Y.M.; Ayala, F.J.; Misra, H.P. Purification and properties of superoxide dismutase from Drosophila melanogaster (1981), J. Biol. Chem., 256, 8506-8509.
[Gregory 1985] Gregory, E.M. Characterization of the O2-induced manganese-containing superoxide dismutase from Bacteroides fragilis (1985), Arch. Biochem. Biophys., 238, 83-89.
[Duke 1985] Duke, M.V.; Salin, M.L. Purification and characterization of an iron-containing superoxide dismutase from a eucaryote, Ginkgo biloba (1985), Arch. Biochem. Biophys., 243, 305-314.
[Misra 1975] Misra, H.P.; Keele, B.B. The purification and properties of superoxide dismutase from a blue-green alga (1975), Biochim. Biophys. Acta, 379, 418-425.
[Sato 1978] Sato, S.; Nakazawa, K. Purification and properties of superoxide dismutase from Thermus thermophilus HB8 (1978), J. Biochem., 83, 1165-1171.
[Calabrese 1972] Calabrese, L.; Rotilio, G.; Mondovi, B. Cobalt erythrocuprein: preparation and properties (1972), Biochim. Biophys. Acta, 263, 827-829.
[Lumsden 1976] Lumsden, J.; Cammack, R.; Hall, D.O. Purification and physicochemical properties of superoxide dismutase from two photosynthetic microorganisms (1976), Biochim. Biophys. Acta, 438, 380-392.
[Yamakura 1976] Yamakura, F. Purification, crystallization and properties of iron-containing superoxide dismutase from Pseudomonas ovalis (1976), Biochim. Biophys. Acta, 422, 280-294.
[Kirby 1981] Kirby, T.W.; Lancaster, J.R.; Fridovich, I. Isolation and characterization of the iron-containing superoxide dismutase of Methanobacterium bryantii (1981), Arch. Biochem. Biophys., 210, 140-148.
[Ramanaiah 1992] Ramanaiah, M.; Venkaiah, B. Characterization of superoxide dismutase from south indian scorpion venom (1992), Biochem. Int., 26, 113-123.
[Tanaka 1996] Tanaka, K.; Takio, S.; Yamamoto, I.; Satoh, T. Purification of the cytosolic CuZn-superoxide dismutase (CuZn-SOD) of Marchantia paleacea var. diptera and its resemblance to CuZn-SOD from chloroplasts (1996), Plant Cell Physiol., 37, 523-529.
[Lamarre 2001] Lamarre, C.; LeMay, J.D.; Deslauriers, N.; Bourbonnais, Y. Candida albicans expresses an unusual cytoplasmic manganese-containing superoxide dismutase (SOD3 gene product) upon the entry and during the stationary phase (2001), J. Biol. Chem., 276, 43784-43791.
[Holdom 2000] Holdom, M.D.; Lechenne, B.; Hay, R.J.; Hamilton, A.J.; Monod, M. Production and characterization of recombinant Aspergillus fumigatus Cu,Zn superoxide dismutase and its recognition by immune human sera (2000), J. Clin. Microbiol., 38, 558-562.
[Barnes 1999] Barnes, A.C.; Balebona, M.C.; Horne, M.T.; Ellis, A.E. Superoxide dismutase and catalase in Photobacterium damselae subsp. piscicida and their roles in resistance to reactive oxygen species (1999), Microbiology, 145, 483-494.
[Fujii 1995] Fujii, J.; Myint, T.; Seo, H.G.; Kyanoki, Y.; Ikeda, Y.; Taniguchi, N. Characterization of wild-type and amyotrophic lateral sclerosis-related mutant Cu,Zn-superoxide dismutases overproduced in baculovirus-infected insect cells (1995), J. Neurochem., 64, 1456-1461.
[Kim 1998] Kim, S.M.; Eum, W.S.; Kang, J.H. Expression, purification, and characterization of a familial amyotrophic lateral sclerosis-associated D90A Cu,Zn-superoxide dismutase mutant (1998), Mol. Cells, 8, 478-482.
[Ozturk-Urek 2001] Ozturk-Urek, R.; Tarhan, L. Purification and characterization of superoxide dismutase from chicken liver (2001), Comp. Biochem. Physiol. B, 128, 205-212.
[An 1997] An, S.S.; Kim, Y.M. Purification and characterization of a manganese-containing superoxide dismutase from a carboxydobacterium, Pseudomonas carboxydohydrogena (1997), Mol. Cells, 7, 730-737.
[Kang 1997] Kang, J.H.; Choi, B.J.; Kim, S.M. Expression and characterization of recombinant human Cu,Zn-superoxide dismutase in Escherichia coli (1997), J. Biochem. Mol. Biol., 30, 60-65.
[Liu 2002] Liu, W.; Zhu, R.H.; Li, G.P.; Wang, D.C. cDNA cloning, high-level expression, purification, and characterization of an avian Cu,Zn superoxide dismutase from Peking duck (2002), Protein Expr. Purif., 25, 379-388.
[He 2002] He, H.J.; Yuan, Q.S.; Yang, G.Z.; Wu, X.F. High-level expression of human extracellular superoxide dismutase in Escherichia coli and insect cells (2002), Protein Expr. Purif., 24, 13-17.
[Ikeda 1995] Ikeda, K.; Matsumi, S.; Magara, T.; Nakagawa, S. Purification and characterization of canine manganese superoxide dismutase and its immunohistochemical localization in canine heart compared with that of copper-zinc superoxide dismutase (1995), Int. J. Biochem. Cell Biol., 27, 1257-1265.
[Holdom 1996] Holdom, M.D.; Hay, R.J.; Hamilton, A.J. The Cu,Zn superoxide dismutases of Aspergillus flavus, Aspergillus niger, Aspergillus nidulans, and Aspergillus terreus: purification and biochemical comparison with the Aspergillus fumigatus Cu,Zn superoxide dismutase (1996), Infect. Immun., 64, 3326-3332.
[Chen 2002] Chen, H.Y.; Hu, R.G.; Wang, B.Z.; Chen, W.F.; Liu, W.Y.; Schroder, W.; Frank, P.; Ulbrich, N. Structural studies of an eukaryotic cambialistic superoxide dismutase purified from the mature seeds of camphor tree (2002), Arch. Biochem. Biophys., 404, 218-226.
[Palma 1998] Palma, J.M.; Lopez-Huertas, E.; Corpas, F.J.; Sandalio, L.M.; Gomez, M.; Del Rio, L.A. Peroxisomal manganese superoxide dismutase: purification and properties of the isoenzyme from pea leaves (1998), Physiol. Plant., 104, 720-726.
[Cannio 2000] Cannio, R.; D'Angelo, A.; Rossi, M.; Bartolucci, S. A superoxide dismutase from the archaeon Sulfolobus solfataricus is an extracellular enzyme and prevents the deactivation by superoxide of cell-bound proteins (2000), Eur. J. Biochem., 267, 235-243.
[Banci 1995] Banci, L.; Bertini, I.; Borsari, M.; Viezzoli, M.S.; Hallewell, R.A. Mutation of the metal-bridging proton-donor His63 residue in human copper, zinc superoxide dismutase. Biochemical and biophysical analysis of the His63-Cys mutant (1995), Eur. J. Biochem., 232, 220-225.
[Dos Santos 2000] Dos Santos, W.G.; Pacheco, I.; Liu, M.Y.; Teixeira, M.; Xavier, A.V.; LeGall, J. Purification and characterization of an iron superoxide dismutase and a catalase from the sulfate-reducing bacterium Desulfovibrio gigas (2000), J. Bacteriol., 182, 796-804.
[Santos 1999] Santos, R.; Bocquet, S.; Puppo, A.; Touati, D. Characterization of an atypical superoxide dismutase from Sinorhizobium meliloti (1999), J. Bacteriol., 181, 4509-4516.
[Lin 2002] Lin, M.W.; Lin, M.T.; Lin, C.T. Copper/zinc-superoxide dismutase from lemon cDNA and enzyme stability (2002), J. Agric. Food Chem., 50, 7264-7270.
[Borders 1998] Borders, C.L., Jr.; Bjerrum, M.J.; Schirmer, M.A.; Oliver, S.G. Characterization of recombinant Saccharomyces cerevisiae manganese-containing superoxide dismutase and its H30A and K170R mutants expressed in Escherichia coli (1998), Biochemistry, 37, 11323-11331.
[Carter 2000] Carter, C.; Thornburg, R.W. Tobacco nectarin I. Purification and characterization as a germin-like, manganese superoxide dismutase implicated in the defense of floral reproductive tissues (2000), J. Biol. Chem., 275, 36726-36733.
[Yun 2004] Yun, Y.S.; Lee, Y.N. Purification and some properties of superoxide dismutase from Deinococcus radiophilus, the UV-resistant bacterium (2004), Extremophiles, 8, 237-242.
[Li 2005a] Li, D.C.; Gao, J.; Li, Y.L.; Lu, J. A thermostable manganese-containing superoxide dismutase from the thermophilic fungus Thermomyces lanuginosus (2005), Extremophiles, 9, 1-6.
[Lancaster 2004] Lancaster, V.L.; LoBrutto, R.; Selvaraj, F.M.; Blankenship, R.E. A cambialistic superoxide dismutase in the thermophilic photosynthetic bacterium Chloroflexus aurantiacus (2004), J. Bacteriol., 186, 3408-3414.
[Regelsberger 2004] Regelsberger, G.; Laaha, U.; Dietmann, D.; Ruker, F.; Canini, A.; Grilli-Caiola, M.; Furtmuller, P.G.; Jakopitsch, C.; Peschek, G.A.; Obinger, C. The iron superoxide dismutase from the filamentous cyanobacterium Nostoc PCC 7120. Localization, overexpression, and biochemical characterization (2004), J. Biol. Chem., 279, 44384-44393.
[Haddad 2005] Haddad, N.I.; Yuan, Q. Purification and some properties of Cu,Zn superoxide dismutase from Radix lethospermi seed, kind of Chinese traditional medicine (2005), J. Chromatogr. B, 818, 123-131.
[Ken 2003b] Ken, C.F.; Lin, C.T.; Shaw, J.F.; Wu, J.L. Characterization of fish Cu/Zn-superoxide dismutase and its protection from oxidative stress (2003), Mar. Biotechnol., 5, 167-173.
[Tolfo Bittencourt 2004] Tolfo Bittencourt, S.E.; Amaral de Castro, L.; Estrazulas Farias, S.; Nair Bao, S.; Schrank, A.; Henning Vainstein, M. Purification and ultrastructural localization of a copper-zinc superoxide dismutase (CuZnSOD) from the entomopathogenic and acaricide fungus Metarhizium anisopliae (2004), Res. Microbiol., 155, 681-687.
[Brioukhanov 2006] Brioukhanov, A.L.; Nesatyy, V.J.; Netrusov, A.I. Purification and characterization of Fe-containing superoxide dismutase from Methanobrevibacter arboriphilus strain AZ (2006), Biochemistry (Moscow), 71, 441-447.
[De Domenico 2006] De Domenico, I.; Lania, A.; Bonaccorsi di Patti, M.C.; Battistoni, A.; Musci, G.; Desideri, A. Purification and characterization of recombinant Caulobacter crescentus Cu,Zn superoxide dismutase (2006), Biochim. Biophys. Acta, 1764, 105-109.
[Castellano 2006] Castellano, I.; Di Maro, A.; Ruocco, M.R.; Chambery, A.; Parente, A.; Di Martino, M.T.; Parlato, G.; Masullo, M.; De Vendittis, E. Psychrophilic superoxide dismutase from Pseudoalteromonas haloplanktis: biochemical characterization and identification of a highly reactive cysteine residue (2006), Biochimie, 88, 1377-1389.
[Yamamoto 2005] Yamamoto, K.; Zhang, P.; He, N.; Wang, Y.; Aso, Y.; Banno, Y.; Fujii, H. Molecular and biochemical characterization of manganese-containing superoxide dismutase from the silkworm, Bombyx mori (2005), Comp. Biochem. Physiol. B, 142B, 403-409.
[Ekanayake 2006] Ekanayake, P.M.; Kang, H.; De Zyosa, M.; Jee, Y.; Lee, Y.; Lee, J. Molecular cloning and characterization of Mn-superoxide dismutase from disk abalone (Haliotis discus discus) (2006), Comp. Biochem. Physiol. B, 145B, 318-324.
[Chockalingam 2006] Chockalingam, K.; Luba, J.; Nick, H.S.; Silverman, D.N.; Zhao, H. Engineering and characterization of human manganese superoxide dismutase mutants with high activity and low product inhibition (2006), FEBS J., 273, 4853-4861.
[Ikebuchi 2006] Ikebuchi, M.; Takeuchi, K.; Yamane, T.; Ogikubo, O.; Maeda, T.; Kimura, H.; Ohkubo, I. Primary structure and properties of Mn-superoxide dismutase from scallop adductor muscle (2006), Int. J. Biochem. Cell Biol., 38, 521-532.
[Ren 2006] Ren, X.; Tu, C.; Bhatt, D.; Perry, J.J.; Tainer, J.A.; Cabelli, D.E.; Silverman, D.N. Kinetic and structural characterization of human manganese superoxide dismutase containing 3-fluorotyrosines (2006), J. Mol. Struct., 790, 168-173.
[Wu 2006] Wu, W.K.; Mak, C.H.; Ko, R.C. Cloning and characterization of the Cu/Zn superoxide dismutase of Trichinella pseudospiralis (2006), Parasitol. Res., 98, 281-287.
[Ken 2005b] Ken, C.F.; Lee, C.C.; Duan, K.J.; Lin, C.T. Unusual stability of manganese superoxide dismutase from a new species, Tatumella ptyseos ct: its gene structure, expression, and enzyme properties (2005), Protein Expr. Purif., 40, 42-50.
[Yamamoto 2007] Yamamoto, K.; Kimura, M.; Aso, Y.; Banno, Y.; Koga, K. Characterization of superoxide dismutase from the fall webworm, Hyphantria cunea: comparison of its properties to superoxide dismutase from the silkworm Bombyx mori (2007), Appl. Entomol. Zool., 42, 465-472.